Organism: Plasmodium falciparum 3D7
Source: Malaria Parasite Metabolic Pathways (MPMP)

Roles in the map and the genes that fill them:
- H2A: PF3D7_0617800 (histone H2A)
- H2B: PF3D7_0714000 (histone H2B variant); PF3D7_1105100 (histone H2B)
- H3: PF3D7_0610400 (histone H3)
- H4: PF3D7_1105000 (histone H4)

Pathway name: Histone modification cross-talk

Category: Genetic Information Processing > Histones and their modifications
